MNXR183539: reaction in the MetaNetX namespace

Reaction: G-5-prime-PP-5-prime-DNA + 3-Hydroxy-Terminated-DNAs = GMP + a deoxyribonucleic acid + H(+)
Mass and charge balanced.
Compounds:
- G-5-prime-PP-5-prime-DNA (MNXM1101012; seedM:cpd36356), C15H19N5O16P3*2, charge -3, SMILES [*]OP(=O)([O-])O[C@H]1C[C@H]([*])O[C@@H]1COP(=O)([O-])OP(=O)([O-])OC[C@H]1O[C@@H](N2C=NC3=C2N=C(N)NC3=O)[C@H](O)[C@@H]1O
- 3-Hydroxy-Terminated-DNAs (MNXM728569; seedM:cpd22020), C5H8O6P*2, charge -1, SMILES [*]OP(=O)([O-])OC[C@H]1O[C@@H]([*])C[C@@H]1O
- GMP (MNXM1101285; chebi:58115), C10H12N5O8P, charge -2, SMILES NC1=NC2=C(N=CN2[C@@H]2O[C@H](COP(=O)([O-])[O-])[C@@H](O)[C@H]2O)C(=O)N1
- a deoxyribonucleic acid (MNXM162317; metacycM:DNA-N), C10H14O14P3*4, charge -3, SMILES [*]OP(=O)([O-])OC[C@H]1O[C@@H]([*])C[C@@H]1OP(=O)([O-])OC[C@H]1O[C@@H]([*])C[C@@H]1OP(=O)([O-])O[*]
- H(+) (MNXM1; mnx:PROTON), H, charge 1, SMILES [H+]

The same reaction in each source database:
- ModelSEED rxn40549: 3-Hydroxy-Terminated-DNAs + G-5-prime-PP-5-prime-DNA = H+ + GMP + DNA-N
